Operon: coaA
Species: Escherichia coli K-12 MG1655
Database: RegulonDB 14.5
Location: 4174076-4175026, reverse strand
Promoter sequences: the transcription start is the capital letter

Genes in order:
1. coaA (b3974): pantothenate kinase

Transcription units:
- coaA, from promoter coaAp, start -81 from coaA, sequence agcttcctggcagagattttttcttattattcctccccatctggtgttaccctcctgcccAttaacccattcaacagaact. Strong evidence, PMID 1328157.
